EC 2.7.7.46: gentamicin 2''-nucleotidyltransferase

Reaction catalysed:
- nucleoside triphosphate + gentamicin = diphosphate + 2''-nucleotidylgentamicin
Other names: 2''-aminoglycoside nucleotidyltransferase
Comments:
- ATP, dATP, CTP, ITP and GTP can act as donors.
- Kanamycin, tobramycin and sisomicin can also act as acceptors.
- The nucleotidyl residue is transferred to the 2-hydroxy group of the 3-amino-3-deoxy-D-glucose moiety in the antibiotic.
Class: Transferases (EC 2.-.-.-) > Transferring phosphorus-containing groups (EC 2.7.-.-) > Nucleotidyltransferases (EC 2.7.7.-)
Cofactors recorded on its proteins: Mg(2+) (3)

Swiss-Prot proteins (3 in 2 organisms):
- Escherichia coli: aadB (P0AE04)
- Klebsiella pneumoniae: aadB (P0AE05), aadB (P29806)
